Regulated entity: LE-TGN SNARE
Type: complex
Organism: Homo sapiens
Identifier: SIGNOR-C157
Members: STX16, STX10, VAMP3, VTI1A

Curated causal relations that act on it:
1. STX10 (Syntaxin-10) is a component of LE-TGN SNARE (complex).
  Evidence (PMID 18195106; Homo sapiens, HeLa cell): We show in human cells that a soluble NSF attachment protein receptor (SNARE) complex comprised of syntaxin 10 (STX10), STX16, Vti1a, and VAMP3 is required for this MPR transport
2. STX16 (Syntaxin-16) is a component of LE-TGN SNARE (complex).
  Evidence (PMID 18195106; Homo sapiens, HeLa cell): We show in human cells that a soluble NSF attachment protein receptor (SNARE) complex comprised of syntaxin 10 (STX10), STX16, Vti1a, and VAMP3 is required for this MPR transport
3. VAMP3 (Vesicle-associated membrane protein 3) is a component of LE-TGN SNARE (complex).
  Evidence (PMID 18195106; Homo sapiens, HeLa cell): We show in human cells that a soluble NSF attachment protein receptor (SNARE) complex comprised of syntaxin 10 (STX10), STX16, Vti1a, and VAMP3 is required for this MPR transport
4. VTI1A (Vesicle transport through interaction with t-SNAREs homolog 1A) is a component of LE-TGN SNARE (complex).
  Evidence (PMID 18195106; Homo sapiens, HeLa cell): We show in human cells that a soluble NSF attachment protein receptor (SNARE) complex comprised of syntaxin 10 (STX10), STX16, Vti1a, and VAMP3 is required for this MPR transport